Psicoselysine/Exchange in Faecalibacterium prausnitzii
Subsystem of OptFlux repository model iFap484, a genome-scale metabolic model of Faecalibacterium prausnitzii. It holds 1 reaction.

Boundary reactions, boundary, both ways: psicoselysine_C12H25N2O7.